Histone H1-4 phosphorylation at Ser-27 prevents CBX5/HP1-binding to histone H1-4 (Human).
GO-CAM causal activity model. Organism: Homo sapiens.
Gene products: AURKB, CBX5, H1-4

Activities in causal order:
1. histone H1-4S27 kinase activity, enabled by AURKB [direct assay: PMID 21511733]
   input: H1-4 [PMID 21511733]
   occurs in: chromatin [PMID 21511733]
   part of: negative regulation of protein localization to chromatin [PMID 21511733]
   removes input for (-) step 3 (CBX5 histone H1K26me1 reader activity) [direct assay: PMID 21511733]

2. structural constituent of chromatin, enabled by H1-4 [direct assay: PMID 40240600]
   occurs in: heterochromatin [PMID 40240600]
   part of: chromosome condensation [PMID 40240600]
   directly positively regulates (+) step 3 (CBX5 histone H1K26me1 reader activity) [direct assay: PMID 40240600]

3. histone H1K26me1 reader activity, enabled by CBX5 [direct assay: PMID 16127177]
   occurs in: heterochromatin [PMID 16127177]
   part of: chromosome condensation [PMID 16127177]